Aromatase, induction
Key event 2293, AOP-Wiki

Level of organisation: Molecular
Cell type: eukaryotic cell
Organ: gonad
Component: process aromatase activity (GO:0070330), object aromatase (PR:000006100), action increased
Downstream events: Increased, circulating estrogen levels
Taxa (evidence): mammals, Vertebrates, Invertebrates
Life stages: All life stages
Sex: Unspecific

Part of:
- Aromatase induction leading to estrogen receptor alpha activation via increased estradiol (AOP 561, as molecular initiating event)

How it works:
Biological state
Aromatase (synonyms: Cytochrome P450 aromatase, CYP19) plays a central role in steroidogenesis by converting androgens to estrogens through a three-step reaction that allows the aromatization of the A-ring of the steroid molecule (Mendelson et al., 1985; Thompson and Siiteri, 1974; Simpson and Santen, 2015) (see Fig. 1, Caciolla et al.2020). It is considered the rate-limiting enzyme in estrogen biosynthesis (Simpson and Santen, 2015; Zhao et al., 2016) since it catalyzes the final and key step, i.e., the conversion of C19 steroids to estrogen (Bulun et al., 2005). More specifically, aromatase converts through aromatization androstenedione and testosterone to estrone (E1) and estradiol (E2), respectively. Aromatase has been proposed as an important molecular target for many environmental endocrine disruptors chemicals (Laville et al., 2006).
Figure 1. Estrogen biosynthesis. In particular, the role of human aromatase is highlighted (Caciolla et al., 2020)
Biological compartment
The enzyme is present in all vertebrates as the product of expression of a single gene, with some exceptions represented by pigs and teleosts, where duplication events have produced three and two isoforms, respectively. The protein is expressed in different tissues in vertebrates, where it plays an essential role in reproductive biology as estrogens are responsible for ovarian differentiation, development of the reproductive system, sex differentiation, and reproduction. Moreover, a critical role of estrogens has also been demonstrated in brain, bone, skin, fat, and cardiovascular tissues (Di Nardo et al., 2021). In the normal endometrium aromatase is not expressed (Bulun 2009; Zhao et al., 2016).
General role in biology
Estrogen is synthesized by aromatase in the gonads and in several extragonadal organs, such as skin, adipose tissues, liver, heart and brain (Bulun et al., 2005; Simpson 2003, Bulun et al., 2009). Extragonadal estrogen is biologically active in a paracrine or intracrine fashion, although it may escape the local metabolism and enter the circulation (Simpson and Davis, 2001; Simpson, 2003).
In premenopausal women, ovary is the primary source of estrogens (primarily in the granulosa cells and corpus luteum), and the cyclic expression of estrogen by the ovaries drives endometrial proliferation (Mihm et al., 2011). Disease-free endometrium lacks aromatase and thus does not produce estrogen locally (Bulun 2009; Zhao et al., 2016).
In postmenopausal women, peripheral tissues, especially adipose tissue, become the main site of estrogen synthesis (Davis et al., 2015). The estrogen precursor androstenedione is primarily secreted by the adrenal glands (Zhao et al., 2016), and estrogen (E1, E2) is produced in many extragonadal organs (skin, adipose tissues, liver, heart and brain) (Bulun et al., 2005). After menopause, adipocytes, preadipocytes, and mesenchymal stem cells within fat tissue are the predominant source of aromatase, the enzyme responsible for the conversion of androgens to estrogen E1 and, to a lesser extent E2 (Zhao et al., 2016).

How it is measured or detected:
Expression:
Aromatase mRNA expression can be measured by RT-PCR [in JEG-3 choriocarcinoma cells cultures (Laville et al., 2006); in H295R Human Adrenocortical Carcinoma Cells (Sanderson et al., 2002); in KGN Human Ovarian Granulose-Like Tumor Cell Line (Morinaga et al., 2004)] and in situ hybridization [endometrial carcinoma tissue samples (Segawa et al., 2005)]
Aromatase protein levels can be measured by Western blot from cell cultures and liver microsomal samples (You et al., 2001) and by immunohistochemistry on tissue sections (You et al., 2001, Segawa et al., 2005)
Activity:
The catalytic aromatase activity was determined by using the tritium release assay (measurement of tritium released after the conversion of tritium-labelled androstenedione into estrone by cells or hepatic microsomes as described previously (Drenth et al., 1998; Lephart and Simpson, 1991) with minor modifications [in JEG-3 choriocarcinoma cells cultures (Laville, 2006); in H295R Human Adrenocortical Carcinoma Cells (Sanderson et al., 2002); in hepatic microsomal samples (You et al., 2001); in KGN Human Ovarian Granulose-Like Tumor Cell Line (Morinaga et al., 2004)].
Indirect methods:
Levels of estrogens in serum can offer an indirect measurement of aromatase induction.

Taxonomic applicability:
Aromatase levels and activity increase as a function of age and adiposity (Simpson et al., 1987; Bulun and Simpson, 1994) and, therefore, contribute to estrogen-induced endometrial proliferation in the postmenopausal woman (Blakemore and Naftolin, 2016; Zhao et al., 2016). Consistent with the role of adipose tissue in estrogen synthesis, obesity is more strongly associated with the development of endometrial cancer than any other cancer type in women (Reeves et al., 2007).
In the mouse aromatase is expressed in fewer tissues (gonads, brain) than human aromatase; thus, mouse models do not mirror estrogen production in humans. Aromatase is only present in gonads, brain and male gonadal fat in mice (Zhao et al., 2016). Generation of humanized aromatase (Aromhum) mouse model that contains the full human aromatase gene, allowed to mimic human aromatase expression pattern in the mouse model (Zhao et al., 2012). In the rat, in addition to expression in gonads and brain, aromatase was induced after ovariectomy in liver and subcutaneous adipose tissue (Zhao et al., 2005)
Biological domains of applicability
- Taxonomic applicability: Vertebrates. Invertebrates of the genus Branchiostoma (Di Nardo et al., 2021).
- Life stage applicability: All life stages, mainly adulthood (UniProt)
- Sex applicability: Males, females.
Evidence for the biological domain of applicability
Aromatase converts, through aromatization, androstenedione and testosterone to estrone (E1) and estradiol (E2), respectively. Aromatase induction could increase circulating estrogens (E1, E2) available to estrogenic activation pathways in estrogenic sensitive tissues (uterus).

References:
Blakemore J and Naftolin F, 2016. Aromatase: Contributions to Physiology and Disease in Women and Men. Physiology (Bethesda), 31:258-269. doi: 10.1152/physiol.00054.2015
Bulun SE, Lin Z, Zhao H, Lu M, Amin S, Reierstad S and Chen D, 2009. Regulation of aromatase expression in breast cancer tissue. Ann N Y Acad Sci, 1155:121-131. doi: 10.1111/j.1749-6632.2009.03705.x
Bulun SE and Simpson ER, 1994. Regulation of aromatase expression in human tissues. Breast Cancer Research and Treatment, 30:19-29. doi: 10.1007/BF00682738
Bulun SE, Lin Z, Imir G, Amin S, Demura M, Yilmaz B, Martin R, Utsunomiya H, Thung S, Gurates B, Tamura M, Langoi D and Deb S, 2005. Regulation of aromatase expression in estrogen-responsive breast and uterine disease: from bench to treatment. Pharmacol Rev, 57:359-383. doi: 10.1124/pr.57.3.6
Caciolla J, Bisi A, Belluti F, Rampa A and Gobbi S, 2020. Reconsidering Aromatase for Breast Cancer Treatment: New Roles for an Old Target. Molecules, 25. doi: 10.3390/molecules25225351
Davis SR, Lambrinoudaki I, Lumsden M, Mishra GD, Pal L, Rees M, Santoro N and Simoncini T, 2015. Menopause. Nat Rev Dis Primers, 1:15004. doi: 10.1038/nrdp.2015.4
Di Nardo G, Zhang C, Marcelli AG and Gilardi G, 2021. Molecular and Structural Evolution of Cytochrome P450 Aromatase. Int J Mol Sci, 22. doi: 10.3390/ijms22020631
Drenth H-J, Bouwman CA, Seinen W and Van den Berg M, 1998. Effects of Some Persistent Halogenated Environmental Contaminants on Aromatase (CYP19) Activity in the Human Choriocarcinoma Cell Line JEG-3. Toxicology and Applied Pharmacology, 148:50-55. doi: https://doi.org/10.1006/taap.1997.8307
Laville N, Balaguer P, Brion F, Hinfray N, Casellas C, Porcher J-M and Aït-Aïssa S, 2006. Modulation of aromatase activity and mRNA by various selected pesticides in the human choriocarcinoma JEG-3 cell line. Toxicology, 228:98-108. doi: https://doi.org/10.1016/j.tox.2006.08.021
Lephart ED and Simpson ER, 1991. Assay of aromatase activity. Methods Enzymol, 206:477-483. doi: 10.1016/0076-6879(91)06116-k
Mendelson CR, Wright EE, Evans CT, Porter JC and Simpson ER, 1985. Preparation and characterization of polyclonal and monoclonal antibodies against human aromatase cytochrome P-450 (P-450AROM), and their use in its purification. Arch Biochem Biophys, 243:480-491. doi: 10.1016/0003-9861(85)90525-9
Mihm M, Gangooly S and Muttukrishna S, 2011. The normal menstrual cycle in women. Anim Reprod Sci, 124:229-236. doi: 10.1016/j.anireprosci.2010.08.030
Morinaga H, Yanase T, Nomura M, Okabe T, Goto K, Harada N and Nawata H, 2004. A benzimidazole fungicide, benomyl, and its metabolite, carbendazim, induce aromatase activity in a human ovarian granulose-like tumor cell line (KGN). Endocrinology, 145:1860-1869. doi: 10.1210/en.2003-1182
Reeves GK, Pirie K, Beral V, Green J, Spencer E and Bull D, 2007. Cancer incidence and mortality in relation to body mass index in the Million Women Study: cohort study. BMJ, 335:1134. doi: 10.1136/bmj.39367.495995.AE
Sanderson JT, Boerma J, Lansbergen GW and van den Berg M, 2002. Induction and inhibition of aromatase (CYP19) activity by various classes of pesticides in H295R human adrenocortical carcinoma cells. Toxicol Appl Pharmacol, 182:44-54. doi: 10.1006/taap.2002.9420
Segawa T, Shozu M, Murakami K, Kasai T, Shinohara K, Nomura K, Ohno S and Inoue M, 2005. Aromatase Expression in Stromal Cells of Endometrioid Endometrial Cancer Correlates with Poor Survival. Clinical Cancer Research, 11:2188-2194. doi: 10.1158/1078-0432.Ccr-04-1859
Simpson, E., & Santen, R. J. (2015). Celebrating 75 years of oestradiol. Journal of Molecular Endocrinology, 55(3), T1-T20. Retrieved Dec 19, 2024, from https://doi.org/10.1530/JME-15-0128
Simpson ER, 2003. Sources of estrogen and their importance. The Journal of Steroid Biochemistry and Molecular Biology, 86:225-230. doi: https://doi.org/10.1016/S0960-0760(03)00360-1
Simpson ER and Davis SR, 2001. Minireview: Aromatase and the Regulation of Estrogen Biosynthesis—Some New Perspectives. Endocrinology, 142:4589-4594. doi: 10.1210/endo.142.11.8547
Simpson ER and Mendelson CR, 1987. Effect of aging and obesity on aromatase activity of human adipose cells. Am J Clin Nutr, 45:290-295. doi: 10.1093/ajcn/45.1.290
Thompson E.A., Siiteri P.K. Utilization of oxygen and reduced nicotinamide adenine dinucleotide phosphate by human placental microsomes during aromatization of androstenedione. J. Biol. Chem. 1974;249:5364–5372. doi: 10.1016/S0021-9258(20)79735-8
You L, Sar M, Bartolucci E, Ploch S and Whitt M, 2001. Induction of hepatic aromatase by p,p'-DDE in adult male rats. Mol Cell Endocrinol, 178:207-214. doi: 10.1016/s0303-7207(01)00445-2
Zhao H, Tian Z, Hao J and Chen B, 2005. Extragonadal aromatization increases with time after ovariectomy in rats. Reprod Biol Endocrinol, 3:6. doi: 10.1186/1477-7827-3-6
Zhao H, Pearson EK, Brooks DC, Coon JSt, Chen D, Demura M, Zhang M, Clevenger CV, Xu X, Veenstra TD, Chatterton RT, DeMayo FJ and Bulun SE, 2012. A humanized pattern of aromatase expression is associated with mammary hyperplasia in mice. Endocrinology, 153:2701-2713. doi: 10.1210/en.2011-1761
Zhao H, Zhou L, Shangguan AJ and Bulun SE, 2016. Aromatase expression and regulation in breast and endometrial cancer. J Mol Endocrinol, 57:R19-33. doi: 10.1530/jme-15-0310